camptothecin biosynthesis

6 reactions in ModelSEED biochemistry, ordered through shared intermediates.

1. R08489 (rxn12133): Deoxypumiloside => Pumiloside
2. RXN-10859.c (rxn21164): Strictosidine => 2 H2O + CO2 + Strictosamide
3. unnamed reaction (rxn42559): O2 + Strictosamide => strictosamide ketolactam
4. unnamed reaction (rxn47497): O2 + 2 Reduced flavin + strictosamide ketolactam <=> 3 H2O + 2 H+ + 2 Flavin + Pumiloside
5. unnamed reaction (rxn41051): Deoxypumiloside => D-Glucose + Camptothecin
6. unnamed reaction (rxn45589): H2O + Strictosidine => CO2 + 7 H+ + Strictosamide

Classes: Quinoline Alkaloid Biosynthesis; Alkaloid Biosynthesis; Nitrogen-Containing Secondary Compound Biosynthesis; Secondary Metabolite Biosynthesis